MNXR146909: acyl-CoA:NADP+ 2-oxidoreductase

Reaction: NADP(+) + Acyl-CoA = NADPH + 2,3-Dehydroacyl-CoA
Not balanced or not checked.
Compounds:
- NADP(+) (MNXM5; chebi:58349), C21H25N7O17P3, charge -3, SMILES NC(=O)C1=CC=C[N+]([C@@H]2O[C@H](COP(=O)([O-])OP(=O)([O-])OC[C@H]3O[C@@H](N4C=NC5=C4N=CN=C5N)[C@H](OP(=O)([O-])[O-])[C@@H]3O)[C@@H](O)[C@H]2O)=C1
- Acyl-CoA (MNXM729259; keggC:C00040), C22H35N7O17P3S*, charge 0, SMILES [*]C(=O)SCCNC(=O)CCNC(=O)[C@H](O)C(C)(C)COP(=O)(O)OP(=O)(O)OC[C@H]1O[C@@H](N2C=NC3=C2N=CN=C3N)[C@H](O)[C@@H]1OP(=O)(O)O
- NADPH (MNXM738702; chebi:57783), C21H26N7O17P3, charge -4, SMILES NC(=O)C1=CN([C@@H]2O[C@H](COP(=O)([O-])OP(=O)([O-])OC[C@H]3O[C@@H](N4C=NC5=C4N=CN=C5N)[C@H](OP(=O)([O-])[O-])[C@@H]3O)[C@@H](O)[C@H]2O)C=CC1
- 2,3-Dehydroacyl-CoA (MNXM741124; keggC:C00605), C24H37N7O17P3S*, charge 0, SMILES [*]/C=C/C(=O)SCCNC(=O)CCNC(=O)[C@H](O)C(C)(C)COP(=O)(O)OP(=O)(O)OC[C@H]1O[C@@H](N2C=NC3=C2N=CN=C3N)[C@H](O)[C@@H]1OP(=O)(O)O
EC numbers: 1.3.1.8 (acyl-CoA dehydrogenase (NADP(+)))

The same reaction in each source database:
- KEGG R00385 (acyl-CoA:NADP+ 2-oxidoreductase): Acyl-CoA + NADP+ <=> 2,3-Dehydroacyl-CoA + NADPH + H+
